RIPK2 (Homo sapiens): relations recorded in PhosphoSitePlus

RIPK2 has its phosphorylation controlled by FGR [PMID 21123652, 24658576, 24958724, 31113864, 31350258].